Schematic drawing of endocytic and secretory pathways in relation to the life cycle of SARS-CoV-2
Combating COVID-19 with Chloroquine. Wanjin Hong. J Mol Cell Biol. 2020 Apr;12(4):249-250. PMC7184415, F1

Schematic drawing of endocytic and secretory pathways in relation to the life cycle of SARS-CoV-2. SARS-CoV-2 virus enters the cell by endocytosis (step 1). The endocytic pathway consists of various early and late recycling endosomes and late endosome (also called multivesicular bodies, MVB) before maturing into the lysosome. Newly made proteins enter the secretory pathway via ER and are transported to the TGN via the ERGIC and then the Golgi stack before being transported to the cell surface via transport carriers that bud from the TGN and fuse with the plasma membrane. Some of the internalized viruses are released from the endosome into the cytoplasm (step 2) for unpacking and viral replication and assembly (step 3). Newly made viral S protein and other membrane proteins enter the ER (step 4) whereas viral RNA genome and nucleocapsid protein are assembled on the membrane of the ERGIC to trigger inward budding to form the previral particles into the lumen of the ERGIC (step 5). Matured viruses are released via transport from the TGN to the cell surface (step 6). Chloroquine directly inhibits endosomal function and likely indirectly affects the secretory pathway via perturbing the interface between the endosome and TGN, resulting in inhibition of viral endosomal release, replication, assembly, and/or release to achieve clinical benefit.

Candidate Homo sapiens genes, from OCR of the figure and alias matching: TG
